Curated chemical-gene interactions, Comparative Toxicogenomics Database
Organism: Homo sapiens

The compound affects the expression of protein:
- FHIT (PMID 17019711)

The compound results in increased expression of protein:
- UGT1A3 (PMID 17058234)

Compound: ponasterone A (MeSH C008999)
